RHEA:55132: D-alanine--[D-alanyl-carrier protein] ligase

Enzyme classification: EC 6.2.1.54, D-alanine--[D-alanyl-carrier protein] ligase
Equation: holo-[D-alanyl-carrier protein] + D-alanine + ATP = D-alanyl-[D-alanyl-carrier protein] + AMP + diphosphate
Left side:
- holo-[D-alanyl-carrier protein]: GENERIC:14102; reactive part O-(pantetheine-4'-phosphoryl)-L-serine residue (CHEBI:64479)
- D-alanine [D-alanine zwitterion]: CHEBI:57416; formula C3H7NO2, charge 0; SMILES C[C@@H]([NH3+])C(=O)[O-]
- ATP [ATP(4−)]: CHEBI:30616; formula C10H12N5O13P3, charge -4; SMILES Nc1ncnc2c1ncn2[C@@H]1O[C@H](COP(=O)([O-])OP(=O)([O-])OP(=O)([O-])[O-])[C@@H](O)[C@H]1O
Right side:
- D-alanyl-[D-alanyl-carrier protein]: GENERIC:14103; reactive part O-(S-D-alanylpantetheine-4'-phosphoryl)-L-serine residue (CHEBI:138620)
- AMP [adenosine 5'-monophosphate(2−)]: CHEBI:456215; formula C10H12N5O7P, charge -2; SMILES Nc1ncnc2c1ncn2[C@@H]1O[C@H](COP(=O)([O-])[O-])[C@@H](O)[C@H]1O
- diphosphate [diphosphate(3−)]: CHEBI:33019; formula HO7P2, charge -3; SMILES O=P([O-])([O-])OP(=O)([O-])O
Reaction SMILES (left to right): *N[C@@H](COP(=O)([O-])OCC(C)(C)[C@@H](O)C(=O)NCCC(=O)NCCS)C(*)=O.C[C@@H]([NH3+])C(=O)[O-].NC1=NC=NC2=C1N=CN2[C@@H]1O[C@H](COP(=O)([O-])OP(=O)([O-])OP(=O)([O-])[O-])[C@@H](O)[C@H]1O>>*N[C@@H](COP(=O)([O-])OCC(C)(C)[C@@H](O)C(=O)NCCC(=O)NCCSC(=O)[C@@H](C)[NH3+])C(*)=O.NC1=NC=NC2=C1N=CN2[C@@H]1O[C@H](COP(=O)([O-])[O-])[C@@H](O)[C@H]1O.O=P([O-])([O-])OP(=O)([O-])O
Status: approved, chemically balanced.
Gene Ontology function: GO:0047473 D-alanine [D-alanyl carrier protein] ligase activity
Cross-references: MetaCyc RXN-18014
Comment: Multi-step reaction: RHEA:55136 and RHEA:55140

Enzymes curated in Swiss-Prot (75 proteins, 75 organisms):
- Aspergillus avenaceus: aveC, Nonribosomal peptide synthetase aveC (A0A5N6TQN5; physiological direction left-to-right; experimental; PMID:40387549)
- Bacillus cereus (strain ATCC 14579 / DSM 31 / CCUG 7414 / JCM 2152 / NBRC 15305 / NCIMB 9373 / NCTC 2599 / NRRL B-3711): dltA, D-alanine--D-alanyl carrier protein ligase (Q81G39; experimental; PMID:18847223)
- Coccidioides immitis (strain RS) (Valley fever fungus): cocH, Nonribosomal peptide synthetase cocH (J3KAS2; physiological direction left-to-right; experimental; PMID:40387549)
- Uncinocarpus reesii (strain UAMH 1704) (Gymnoascus siglerae): uncD, Nonribosomal peptide synthetase uncD (C4JF75; physiological direction left-to-right; experimental; PMID:40387549)
- Bacillus anthracis: dltA, D-alanine--D-alanyl carrier protein ligase (Q81T97; by sequence model)
- Bacillus anthracis (strain A0248): dltA, D-alanine--D-alanyl carrier protein ligase (C3P4I7; by sequence model)
- Bacillus anthracis (strain CDC 684 / NRRL 3495): dltA, D-alanine--D-alanyl carrier protein ligase (C3LAH8; by sequence model)
- Bacillus cereus (strain 03BB102): dltA, D-alanine--D-alanyl carrier protein ligase (C1EM80; by sequence model)
- Bacillus cereus (strain AH187): dltA, D-alanine--D-alanyl carrier protein ligase (B7HK95; by sequence model)
- Bacillus cereus (strain AH820): dltA, D-alanine--D-alanyl carrier protein ligase (B7JFV5; by sequence model)
- Bacillus cereus (strain ATCC 10987 / NRS 248): dltA, D-alanine--D-alanyl carrier protein ligase (Q73BD2; by sequence model)
- Bacillus cereus (strain B4264): dltA, D-alanine--D-alanyl carrier protein ligase (B7HHC6; by sequence model)
- Bacillus cereus (strain G9842): dltA, D-alanine--D-alanyl carrier protein ligase (B7IN64; by sequence model)
- Bacillus cereus (strain Q1): dltA, D-alanine--D-alanyl carrier protein ligase (B9IUW2; by sequence model)
- Bacillus cereus (strain ZK / E33L): dltA, D-alanine--D-alanyl carrier protein ligase (Q63E02; by sequence model)
- Bacillus cytotoxicus (strain DSM 22905 / CIP 110041 / 391-98 / NVH 391-98): dltA, D-alanine--D-alanyl carrier protein ligase (A7GMR0; by sequence model)
- Bacillus licheniformis (strain ATCC 14580 / DSM 13 / JCM 2505 / CCUG 7422 / NBRC 12200 / NCIMB 9375 / NCTC 10341 / NRRL NRS-1264 / Gibson 46): dltA, D-alanine--D-alanyl carrier protein ligase (Q65DH1; by sequence model)
- Bacillus mycoides (strain KBAB4) (Bacillus weihenstephanensis): dltA, D-alanine--D-alanyl carrier protein ligase (A9VKV6; by sequence model)
- Bacillus subtilis (strain 168): dltA, D-alanine--D-alanyl carrier protein ligase (P39581; by sequence model)
- Bacillus thuringiensis (strain Al Hakam): dltA, D-alanine--D-alanyl carrier protein ligase (A0RBJ0; by sequence model)
- Bacillus thuringiensis subsp. konkukian (strain 97-27): dltA, D-alanine--D-alanyl carrier protein ligase (Q6HLH7; by sequence model)
- Bacillus velezensis (strain DSM 23117 / BGSC 10A6 / LMG 26770 / FZB42) (Bacillus amyloliquefaciens subsp. plantarum): dltA, D-alanine--D-alanyl carrier protein ligase (A7ZA74; by sequence model)
- Lacticaseibacillus casei (strain BL23) (Lactobacillus casei): dltA, D-alanine--D-alanyl carrier protein ligase (B3WC77; by sequence model)
- Lacticaseibacillus paracasei (strain ATCC 334 / BCRC 17002 / CCUG 31169 / CIP 107868 / KCTC 3260 / NRRL B-441) (Lactobacillus paracasei): dltA, D-alanine--D-alanyl carrier protein ligase (Q03AZ2; by sequence model)
- Lacticaseibacillus rhamnosus (Lactobacillus rhamnosus): dltA, D-alanine--D-alanyl carrier protein ligase (P35854; by sequence model)
- Lactiplantibacillus plantarum (strain ATCC BAA-793 / NCIMB 8826 / WCFS1) (Lactobacillus plantarum): dltA, D-alanine--D-alanyl carrier protein ligase (Q88VM6; by sequence model)
- Lactococcus lactis subsp. lactis (strain IL1403) (Streptococcus lactis): dltA, D-alanine--D-alanyl carrier protein ligase (Q9CG49; by sequence model)
- Listeria innocua serovar 6a (strain ATCC BAA-680 / CLIP 11262): dltA, D-alanine--D-alanyl carrier protein ligase (Q92D47; by sequence model)
- Listeria monocytogenes serotype 4a (strain HCC23): dltA, D-alanine--D-alanyl carrier protein ligase (B8DEG2; by sequence model)
- Listeria monocytogenes serotype 4b (strain CLIP80459): dltA, D-alanine--D-alanyl carrier protein ligase (C1L1P5; by sequence model)
- Listeria monocytogenes serotype 4b (strain F2365): dltA, D-alanine--D-alanyl carrier protein ligase (Q721J2; by sequence model)
- Listeria monocytogenes serovar 1/2a (strain ATCC BAA-679 / EGD-e): dltA, D-alanine--D-alanyl carrier protein ligase (Q8Y8D4; by sequence model)
- Listeria welshimeri serovar 6b (strain ATCC 35897 / DSM 20650 / CCUG 15529 / CIP 8149 / NCTC 11857 / SLCC 5334 / V8): dltA, D-alanine--D-alanyl carrier protein ligase (A0AH92; by sequence model)
- Staphylococcus aureus: dltA, D-alanine--D-alanyl carrier protein ligase (P0C397; by sequence model)
- Staphylococcus aureus (strain COL): dltA, D-alanine--D-alanyl carrier protein ligase (Q5HHF2; by sequence model)
- Staphylococcus aureus (strain JH1): dltA, D-alanine--D-alanyl carrier protein ligase (A6U039; by sequence model)
- Staphylococcus aureus (strain JH9): dltA, D-alanine--D-alanyl carrier protein ligase (A5IRB0; by sequence model)
- Staphylococcus aureus (strain MRSA252): dltA, D-alanine--D-alanyl carrier protein ligase (Q6GIF6; by sequence model)
- Staphylococcus aureus (strain MSSA476): dltA, D-alanine--D-alanyl carrier protein ligase (Q6GAZ4; by sequence model)
- Staphylococcus aureus (strain MW2): dltA, D-alanine--D-alanyl carrier protein ligase (P68878; by sequence model)
- Staphylococcus aureus (strain Mu3 / ATCC 700698): dltA, D-alanine--D-alanyl carrier protein ligase (A7X0D6; by sequence model)
- Staphylococcus aureus (strain Mu50 / ATCC 700699): dltA, D-alanine--D-alanyl carrier protein ligase (P68876; by sequence model)
- Staphylococcus aureus (strain N315): dltA, D-alanine--D-alanyl carrier protein ligase (P99107; by sequence model)
- Staphylococcus aureus (strain NCTC 8325 / PS 47): dltA, D-alanine--D-alanyl carrier protein ligase (Q2FZW6; by sequence model)
- Staphylococcus aureus (strain Newman): dltA, D-alanine--D-alanyl carrier protein ligase (A6QFE3; by sequence model)
- Staphylococcus aureus (strain USA300 / TCH1516): dltA, D-alanine--D-alanyl carrier protein ligase (A8Z1J1; by sequence model)
- Staphylococcus aureus (strain USA300): dltA, D-alanine--D-alanyl carrier protein ligase (Q2FIE3; by sequence model)
- Staphylococcus aureus (strain bovine RF122 / ET3-1): dltA, D-alanine--D-alanyl carrier protein ligase (Q2YWQ8; by sequence model)
- Staphylococcus epidermidis (strain ATCC 12228 / FDA PCI 1200): dltA, D-alanine--D-alanyl carrier protein ligase (Q8CT93; by sequence model)
- Staphylococcus epidermidis (strain ATCC 35984 / DSM 28319 / BCRC 17069 / CCUG 31568 / BM 3577 / RP62A): dltA, D-alanine--D-alanyl carrier protein ligase (Q5HQN0; by sequence model)
- Staphylococcus haemolyticus (strain JCSC1435): dltA, D-alanine--D-alanyl carrier protein ligase (Q4L4U5; by sequence model)
- Staphylococcus xylosus: dltA, D-alanine--D-alanyl carrier protein ligase (Q9X2N4; by sequence model)
- Streptococcus agalactiae serotype III (strain NEM316): dltA, D-alanine--D-alanyl carrier protein ligase (Q8VM67; by sequence model)
- Streptococcus agalactiae serotype Ia (strain ATCC 27591 / A909 / CDC SS700): dltA, D-alanine--D-alanyl carrier protein ligase (Q3JZ94; by sequence model)
- Streptococcus agalactiae serotype V (strain ATCC BAA-611 / 2603 V/R): dltA, D-alanine--D-alanyl carrier protein ligase (P59591; by sequence model)
- Streptococcus equi subsp. equi (strain 4047): dltA, D-alanine--D-alanyl carrier protein ligase (C0MBD6; by sequence model)
- Streptococcus mutans serotype c (strain ATCC 700610 / UA159): dltA, D-alanine--D-alanyl carrier protein ligase (Q53526; by sequence model)
- Streptococcus pneumoniae (strain 70585): dltA, D-alanine--D-alanyl carrier protein ligase (C1CB20; by sequence model)
- Streptococcus pneumoniae (strain ATCC 700669 / Spain 23F-1): dltA, D-alanine--D-alanyl carrier protein ligase (B8ZQ14; by sequence model)
- Streptococcus pneumoniae (strain ATCC BAA-255 / R6): dltA, D-alanine--D-alanyl carrier protein ligase (P0A399; by sequence model)
- Streptococcus pneumoniae (strain P1031): dltA, D-alanine--D-alanyl carrier protein ligase (C1CNE9; by sequence model)
- Streptococcus pneumoniae (strain Taiwan19F-14): dltA, D-alanine--D-alanyl carrier protein ligase (C1CU95; by sequence model)
- Streptococcus pneumoniae serotype 2 (strain D39 / NCTC 7466): dltA, D-alanine--D-alanyl carrier protein ligase (Q04HZ7; by sequence model)
- Streptococcus pneumoniae serotype 4 (strain ATCC BAA-334 / TIGR4): dltA, D-alanine--D-alanyl carrier protein ligase (P0A398; by sequence model)
- Streptococcus pyogenes serotype M1: dltA, D-alanine--D-alanyl carrier protein ligase (Q99ZA6; by sequence model)
- Streptococcus pyogenes serotype M12 (strain MGAS9429): dltA, D-alanine--D-alanyl carrier protein ligase (Q1JLB7; by sequence model)
- Streptococcus pyogenes serotype M18 (strain MGAS8232): dltA, D-alanine--D-alanyl carrier protein ligase (Q8P0J9; by sequence model)
- Streptococcus pyogenes serotype M2 (strain MGAS10270): dltA, D-alanine--D-alanyl carrier protein ligase (Q1JGF0; by sequence model)
- Streptococcus pyogenes serotype M28 (strain MGAS6180): dltA, D-alanine--D-alanyl carrier protein ligase (Q48SZ3; by sequence model)
- Streptococcus pyogenes serotype M3 (strain ATCC BAA-595 / MGAS315): dltA, D-alanine--D-alanyl carrier protein ligase (P0DA64; by sequence model)
- Streptococcus pyogenes serotype M3 (strain SSI-1): dltA, D-alanine--D-alanyl carrier protein ligase (P0DA65; by sequence model)
- Streptococcus pyogenes serotype M4 (strain MGAS10750): dltA, D-alanine--D-alanyl carrier protein ligase (Q1J667; by sequence model)
- Streptococcus pyogenes serotype M49 (strain NZ131): dltA, D-alanine--D-alanyl carrier protein ligase (B5XLX5; by sequence model)
- Streptococcus pyogenes serotype M5 (strain Manfredo): dltA, D-alanine--D-alanyl carrier protein ligase (A2RE45; by sequence model)
- Streptococcus pyogenes serotype M6 (strain ATCC BAA-946 / MGAS10394): dltA, D-alanine--D-alanyl carrier protein ligase (Q5XBN5; by sequence model)

Literature: PMID:18784082, PMID:18847223, PMID:7797557, PMID:19324056
